MNXR175350: beta-1,4-oligoglucan:orthophosphate glucosyltransferase

Reaction: alpha-D-glucose 1-phosphate + 1-4-beta-D-Glucan = a cellodextrin + phosphate
Not balanced or not checked.
EC numbers: 2.4.1.49 (cellodextrin phosphorylase)

The same reaction in each source database:
- ModelSEED rxn19279 (beta-1,4-oligoglucan:orthophosphate glucosyltransferase; (1->4)-beta-D-glucan:phosphate alpha-D-glucosyltransferase; 1,4-beta-D-oligo-D-glucan:phosphate alpha-D-glucosyltransferase; CELLODEXTRIN-PHOSPHORYLASE-RXN.c; cellodextrin phosphorylase): Phosphate + Cellodextrins = Glucose-1-phosphate + 1-4-beta-D-Glucan
